AMPK complex, alpha2-beta2-gamma3 variant
Organism: Homo sapiens
Complex Portal accession: CPX-5840
Also called: AMPK complex; AMP-activated protein kinase complex
Assembly: Heterotrimer

Energy sensor serine/threonine kinase that plays a key role in regulating cellular energy metabolism. Energy stress manifests as a drop in the ratio of adenosine triphosphate (ATP) to AMP/ADP, which activates AMPK's kinase activity, allowing it to upregulate ATP-generating catabolic pathways and to reduce energy-consuming catabolic pathways and cellular programs: inhibits protein, carbohydrate and lipid biosynthesis, as well as cell growth and proliferation. AMPK acts via direct phosphorylation of metabolic enzymes, and by longer-term effects via phosphorylation of transcription regulators. Only three AMPK complexes are present in skeletal muscle: alpha2-beta2-gamma3 (CPX-5840) which is activated during exercises; and alpha1-beta2-gamma1(CPX-5791) and alpha2-beta2-gamma1 (CPX-5790) predominant in resting conditions.

Properties: Heterotrimer consisting of a catalytic alpha-subunit (PRKAA1 or PRKAA2), a scaffolding beta-subunit (PRKAB1 or PRKAB2) and a regulatory gamma-subunit (PRKAG1, PRKAG2 or PRKAG3) subunits. The beta scaffolding subunit mediates AMPK assembly by bridging alpha and gamma subunits. Alterations in AMP/ATP ratio are sensed by the gamma subunit through four cystathionine beta-synthase (CBS) motifs forming three AMP binding sites, two of which are exchangeable with ATP. The alpha catalytic subunit contains an N-terminal Ser/Thr kinase domain (KD), a putative autoinhibitory domain (AID) and a C-terminal region required for beta subunit binding. AMPK is activated (approximately 1000-fold) via phosphorylation of a conserved threonine in the activation loop of the KD by upstream protein kinases. Binding of AMP to the non-catalytic gamma subunit results in allosteric activation, inducing phosphorylation on Thr-172 of the alpha subunit.

Gene Ontology: AMP-activated protein kinase activity (GO:0004679); cellular response to nutrient levels (GO:0031669); ATP binding (GO:0005524); nucleotide-activated protein kinase complex (GO:0031588); AMP binding (GO:0016208); [hydroxymethylglutaryl-CoA reductase (NADPH)] kinase activity (GO:0047322)

Components:
PRKAB2 (5'-AMP-activated protein kinase subunit beta-2, UniProt O43741), 1 copy
PRKAA2 (5'-AMP-activated protein kinase catalytic subunit alpha-2, UniProt P54646), 1 copy
PRKAG3 (5'-AMP-activated protein kinase subunit gamma-3, UniProt Q9UGI9), 1 copy

EC: 2.7.11.1, 2.7.11.26, 2.7.11.27, 2.7.11.31
Rhea reactions: RHEA:12801, RHEA:17989, RHEA:20333, RHEA:23172, RHEA:46608, RHEA:53904
Reactome: R-HSA-6805467, R-HSA-380961
ChEMBL targets: CHEMBL3038457
hu.MAP: huMAP3_01652.1
Evidence: biological system reconstruction evidence based on paralogy evidence used in manual assertion (ECO:0005546)
References: PMID 17038425, PMID 25412657, PMID 30423971